MiR-143/145 cluster induced by TGFB1 suppresses Wilms’ tumor 1 expression in cultured human podocytes
The miR-143/145 cluster induced by TGF-β1 suppresses Wilms’ tumor 1 expression in cultured human podocytes. Akifumi Tabei, et al. Am J Physiol Renal Physiol. 2023 Jul 1;325(1):F121-F133. PMC10511167, F7

Schematic overview of transforming growth factor (TGF)-β1-induced podocyte damage mediated by miR-143 and miR-145. TGF-β1 independently activates regulatory Smad and mammalian target of rapamycin (mTOR) signaling, each of which leads to the increased expression of miR-143 and miR-145. miR-145 (and possibly miR-143) may form a positive feedback loop by activating the Smad pathway. Furthermore, miR-143 and miR-145 each reduces the expression of Wilm’s tumor 1 (WT1) that is essential for normal cellular function and increases the expression of collagen type I associated with epithelial-to-mesenchymal transition (EMT).

Possible Homo sapiens genes, matched automatically to the figure's text: SMAD2, SMAD4, WT1
